Organism: Pseudomonas aeruginosa PAO1
Location: Cytoplasmic
General function: positive regulation of transcription, DNA-templated, positive regulation of protein secretion, regulation of transcription, DNA-templated
Specific function: transcription regulatory region DNA binding, DNA binding

## Gene Ontology
Function: transcription regulatory region DNA binding; DNA binding
Process: positive regulation of transcription, DNA-templated; positive regulation of protein secretion; regulation of transcription, DNA-templated

Protein: transcriptional regulator PsrA (psrA, PA3006)